Reaction: UDP + 1-16:0-2-18:3-digalactosyldiacylglycerol + H(+) = UDP-alpha-D-galactose + 1-18:2-2-16:1-monogalactosyldiacylglycerol
Mass and charge balanced.
Compounds:
- UDP (MNXM1102128; chebi:58223), C9H11N2O12P2, charge -3, SMILES O=C1C=CN([C@@H]2O[C@H](COP(=O)([O-])OP(=O)([O-])[O-])[C@@H](O)[C@H]2O)C(=O)N1
- 1-16:0-2-18:3-digalactosyldiacylglycerol (MNXM13869; metacycM:CPD-8164), C49H86O15, charge 0, SMILES CC/C=C\C/C=C\C/C=C\CCCCCCCC(=O)O[C@H](COC(=O)CCCCCCCCCCCCCCC)CO[C@@H]1O[C@H](CO[C@@H]2O[C@H](CO)[C@H](O)[C@H](O)[C@H]2O)[C@H](O)[C@H](O)[C@H]1O
- H(+) (MNXM1; mnx:PROTON), H, charge 1, SMILES [H+]
- UDP-alpha-D-galactose (MNXM1104754; chebi:66914), C15H22N2O17P2, charge -2, SMILES O=C1C=CN([C@@H]2O[C@H](COP(=O)([O-])OP(=O)([O-])O[C@H]3O[C@H](CO)[C@H](O)[C@H](O)[C@H]3O)[C@@H](O)[C@H]2O)C(=O)N1
- 1-18:2-2-16:1-monogalactosyldiacylglycerol (MNXM6593; metacycM:CPD-8075), C43H76O10, charge 0, SMILES CCCCC/C=C\C/C=C/CCCCCCCC(=O)OC[C@H](CO[C@@H]1O[C@H](CO)[C@H](O)[C@H](O)[C@H]1O)OC(=O)CCCCC/C=C\CCCCCCCC

The same reaction in each source database:
- ModelSEED: UDP-galactose + 1-(9Z,12Z-octadecadienoyl)-2-(7Z-hexadecenoyl)-3-O-beta-D-galactosyl-sn-glycerol = UDP + 1-16:0-2-18:3-digalactosyldiacylglycerol

Names: Digalactosyldiacylglycerol synthase; RXN-1225.c.chlamyexp.CPD-8075_CPD-8164; digalactosyldiacylglycerol synthase
EC numbers: 2.4.1.241 (digalactosyldiacylglycerol synthase)
Source identifiers: ModelSEED rxn38943
MetaNetX MNXR182633
